4-epi-cubebol synthase
EC 4.2.3.170
Class: Lyases > Carbon-oxygen lyases > Acting on phosphates
Systematic name: (2E,6E)-farnesyl-diphosphate diphosphate-lyase (cyclizing, 4-epi-cubebol-forming)

## Reaction
* (2E,6E)-farnesyl diphosphate + H2O = 4-epi-cubebol + diphosphate

## Reactions in KEGG
* trans,trans-Farnesyl diphosphate + H2O <=> 4-epi-Cubebol + Diphosphate (R11835)

## Substrates
* (2E,6E)-farnesyl diphosphate; H2O

## Products
* 4-epi-cubebol; diphosphate

## Comment
* The enzyme, found in the bacterium Streptosporangium roseum, is specific for (2E,6E)-farnesyl diphosphate.

## Orthologs
* 4-epi-cubebol synthase (K23030)

## History
* EC 4.2.3.170 created 2017

## References
* Rabe P et al. Mechanistic investigations on six bacterial terpene cyclases. Beilstein J Org Chem 12:1839-1850 (2016) PMID:27829890
